Lipoprotein biosynthesis (diacylglyceryl transfer) in Roseobacter denitrificans (strain ATCC 33942 / OCh 114) (Erythrobacter sp. (strain OCh 114)) (Roseobacter denitrificans)

Class: Protein modification

Member: Phosphatidylglycerol--prolipoprotein diacylglyceryl transferase, gene lgt (RD1_3501), UniProt Q162V9, EC 2.5.1.145
  L-cysteinyl-[prolipoprotein] + a 1,2-diacyl-sn-glycero-3-phospho-(1'-sn-glycerol) = an S-1,2-diacyl-sn-glyceryl-L-cysteinyl-[prolipoprotein] + sn-glycerol 1-phosphate + H(+) [RHEA:56712]
  Location: Cell inner membrane; Multi-pass membrane protein
  Function: Catalyzes the transfer of the diacylglyceryl group from phosphatidylglycerol to the sulfhydryl group of the N-terminal cysteine of a prolipoprotein, the first step in the formation of mature lipoproteins.
  Evidence for the pathway: by sequence model
